Protein: HIP1 (huntingtin interacting protein 1)
Species: Homo sapiens
Database: PhosphoSitePlus regulatory sites
Protein type: Apoptosis; Cytoskeletal
UniProt: O00291

Modified sites with a known effect (1):
- Y152 phosphorylation: LLRTKMEyHTKNPRF | domain ANTH | process: cell growth, induced; apoptosis, inhibited | note: cell survival induced | PMID 23836884
